Aph1c (MGI:MGI:1915568)
Organism: Mus musculus
Type: Gene Ontology causal activity model

Annotated activities:
- Aph1c acts causally upstream of or within metanephros development [PMID 12952904]
- Aph1c acts causally upstream of or within prepulse inhibition (occurs in brain) [PMID 18626010]
- Aph1c acts causally upstream of or within membrane protein ectodomain proteolysis (occurs in brain) [PMID 18626010]
- Aph1c acts causally upstream of or within short-term memory (occurs in brain) [PMID 18626010]
- Aph1c acts causally upstream of or within protein processing [PMID 12297508]
- Aph1c acts causally upstream of or within synaptic transmission, dopaminergic (occurs in brain) [PMID 18626010]
- Aph1c acts causally upstream of or within synaptic transmission, glutamatergic (occurs in brain) [PMID 18626010]
Other statements:
- Aph1c (located in membrane) [PMID 12297508]
- Aph1c (part of gamma-secretase complex) [PMID 19299585]